gper1, G protein-coupled estrogen receptor 1 (Danio rerio)
==========================================================

Lipid-related gene in the LIPID MAPS Proteome Database (LMP012114). Gene ID 565271. UniProt B3G515.

Synonyms: gper; gpr30
Alternate names: G-protein coupled estrogen receptor 1; G protein-coupled receptor 30; G-protein coupled receptor 30
Biophysicochemical Properties: Kinetic parameters: KM=2.3 mM for 17-beta-estradiol {ECO:0000269 PubMed:19228597};
Disruption Phenotype: Morpholino knockdown of the protein leads to growth retardation and developmental deformity. {ECO:0000269 PubMed:23583372}.
Function: Membrane G-protein coupled estrogen receptor that binds to 17-beta-estradiol (E2) with high affinity, leading to rapid and transient activation of numerous intracellular signaling pathways. Plays a role in the embryonic development of sensory and motor neurons. Specifically induces apoptosis and reduces proliferation of brain cells. Involved in maintenance of meiotic arrest in oocytes. {ECO:0000269 PubMed:18420744, ECO:0000269 PubMed:19228597, ECO:0000269 PubMed:23583372}.
Similarity: Belongs to the G-protein coupled receptor 1 family. {ECO:0000255 PROSITE-ProRule:PRU00521}.
Subcellular Location: Nucleus {ECO:0000250}. Cytoplasm, perinuclear region {ECO:0000250}. Cytoplasm {ECO:0000250}. Cytoplasm, cytoskeleton {ECO:0000250}. Cytoplasmic vesicle membrane {ECO:0000250}; Multi-pass membrane protein {ECO:0000250}. Cell membrane {ECO:0000269 PubMed:19228597}; Multi-pass membrane protein {ECO:0000269 PubMed:19228597}. Basolateral cell membrane {ECO:0000250}; Multi-pass membrane protein {ECO:0000250}. Endoplasmic reticulum membrane {ECO:0000250}; Multi-pass membrane protein {ECO:0000250}. Early endosome {ECO:0000250}. Recycling endosome {ECO:0000250}. Golgi apparatus, trans-Golgi network {ECO:0000250}. Golgi apparatus membrane {ECO:0000250}; Multi-pass membrane protein {ECO:0000250}. Cell projection, dendrite {ECO:0000250}. Cell projection, dendritic spine membrane {ECO:0000250}; Multi-pass membrane protein {ECO:0000250}. Cell projection, axon {ECO:0000250}. Cell junction, synapse, postsynaptic cell membrane, postsynaptic density {ECO:0000250}. Mitochondrion membrane {ECO:0000250}; Multi-pass membrane protein {ECO:0000250}. Note=Colocalized with cadherin at the plasma membrane. {ECO:0000250}.
Subunit: Homodimer. Heterodimer (By similarity). {ECO:0000250}.
Tissue Specificity: Expressed in brain regions that are known to control reproduction and sex behavior. Expressed in ovary, muscle and intestine. Expressed in early germ cells of the testis, including the spermatogonia, spermatocytes, and somatic cells such as Sertoli cells. {ECO:0000269 PubMed:19228597}.
Reactome pathways: G alpha (i) signalling events; GPCR downstream signaling; Peptide ligand-binding receptors
GO function: estrogen receptor activity (IDA); G-protein coupled receptor activity (IEA); steroid binding (IDA)
GO process: apoptotic process (IEA); brain development (IDA); cell cycle (IEA); cell differentiation (IEA); cellular response to estradiol stimulus (IDA); negative regulation of meiotic cell cycle (IDA); negative regulation of neuron apoptotic process (IDA); negative regulation of oocyte maturation (IDA); positive regulation of cAMP-mediated signaling (IDA); positive regulation of embryonic development (IMP); positive regulation of neural precursor cell proliferation (IDA); positive regulation of protein phosphorylation (IDA); positive regulation of transcription from RNA polymerase II promoter (IDA); steroid hormone mediated signaling pathway (IDA)
GO component: cell junction (IEA); cell projection (IEA); cytoplasmic vesicle (IEA); cytoskeleton (IEA); endoplasmic reticulum (IEA); endosome (IEA); Golgi apparatus (IEA); integral component of membrane (IEA); mitochondrion (IEA); nucleus (IEA); plasma membrane (IDA); postsynaptic membrane (IEA)
Domains: G protein-coupled receptor, rhodopsin-like; GPCR, rhodopsin-like, 7TM